Organism: Homo sapiens
Source: Baccin2019, functional category of intercellular communication
Parent category: ligand

Members (61):
, BMP10, BMP15, BMP2, BMP4, BMP5, BMP6, BMP7, CD40LG, CLCF1, CSF1, CSF2, CSF3, CTF1, EBI3, EDN1, FASLG, FGF2, GDF11, GDF2, GDF5, GDF6, GDF7, GDF9, GPI, GREM1, IFNA10, IFNA13, IFNA14, IFNA16, IFNA17, IFNA2, IFNA21, IFNA4, IFNA5, IFNA6, IFNA7, IFNA8, IFNB1, IFNG, IFNL1, IFNL2, IFNL3, INHA, INHBA, INHBB, INHBC, LIF, LTA, MSTN
NODAL, OSM, SCGB3A1, TGFB1, TGFB2, TNFSF14, TSLP, WNT1, WNT2, WNT5A, WNT7A

Category: cytokine